Methionine import ATP-binding protein MetN (gene METN, UniProt Q4JTG9, HMDBP13325)

Organism: Corynebacterium jeikeium K411
EC: 7.4.2.11
Specific function: Part of the ABC transporter complex MetNIQ involved in methionine import. Responsible for energy coupling to the transport system.
Domains: ABC_tran (PF00005), NIL (PF09383)

Pathways
ABC transporters (map02010)

Gene Ontology
Cellular component: plasma membrane
Molecular function: ATP binding; ABC-type D-methionine transporter activity

References
PMID 15968079